Trpc5
Organism: Mus musculus
Protein name: Short transient receptor potential channel 5

Ligands in cell-cell communication lists:
1. Calm1 (Calmodulin-1): listed by Cain 2020, CellTalkDB, OmniPath ligrecextra; PMID 15987684
2. Calm2 (Calmodulin-2): listed by Cain 2020, CellTalkDB; PMID 15987684
3. Calm3 (Calmodulin-3): listed by Cain 2020, CellTalkDB; PMID 15987684
4. Calcium: listed by MEBOCOST; metabolite receptor; channel